Prolongation of QT interval leads to Torsades de Pointes
Key event relationship 2541, AOP-Wiki
Upstream event: Prolongation of QT interval
Downstream event: Torsades de Pointes

Part of:
- hERG channel blockade leading to sudden cardiac death (AOP 433)
- Inhibiton of L-Type Calcium Channels leading to heart failure via QT interval prolongation and Torsades de Pointes (TdP) (AOP 552)